Pathway figure: Glutathione: A Samsonian life-sustaining small molecule that protects against oxidative stress, ageing and damaging inflammation
Paper: Glutathione: A Samsonian life-sustaining small molecule that protects against oxidative stress, ageing and damaging inflammation. Carlos A. Labarrere, et al. Front Nutr. 2022;9:1007816. PMC9664149, F7

Caption: Oxidative stress, reduced glutathione (GSH) and atherosclerosis. (1) Risk factors for atherosclerosis. (2) Atherosclerosis risk factors facilitate oxidative stress and inflammation in the arterial intima. Native C-reactive protein (nCRP), a pattern recognition receptor produced in the liver, macrophages, lymphocytes, smooth muscle cells (SMC), and other cells, promotes inflammation through monomeric CRP (mCRP) enhancing intimal oxidative stress. Oxidized (ox) LDL binds macrophage toll-like receptor (TLR) 4 and facilitates nicotinamide adenine dinucleotide phosphate (NADP)H oxidase 2 (Nox2) activity and superoxide (O2–) production causing cysteine oxidation, disulfide bridge formation and S-glutathionylation. Xanthine oxidase (XO) and inhibition of superoxide dismutase (SOD)/catalase further facilitate O2– cellular activity. OxLDL bound to TLRs 2 and 4 promotes foam cell formation and activates transcription factors like nuclear factor (NF)-κB facilitating cytokine storm and hyperinflammation. Excessive mitochondrial reactive oxygen species (ROS) generation further enhances cytokine production. CRP (nCRP, mCRP) can facilitate macrophage and neutrophil uptake of apoptotic cells through Fcγ and Fcα receptors, respectively (FcRs). Oxidative stress also activates the Kelch-like ECH-associated protein 1 (Keap1)-Nuclear factor erythroid 2-related factor 2 (Nrf2)-antioxidant response element (ARE) redox regulator pathway in monocytes [see (3) and macrophages (2)], releasing Nrf2 to regulate the expression of genes that control antioxidant enzymes like glutathione S-transferase (GST), facilitating glutathione (GSH) activity. Macrophages, T-lymphocytes, neutrophils and SMCs can generate mCRP increasing inflammation. (3) Monocytes, macrophages, neutrophils, endothelial cells and microparticles can generate mCRP, increase O2– and ROS formation and reactive nitrogen species like peroxinitrite (ONOO–), and tissue factor (TF) expression enhancing oxidation, inflammation and thrombosis. TLR 4-mediated oxLDL-binding to platelets promotes thrombosis; mCRP binding to lipid rafts and FcγRs enhances inflammation; and endothelial activation allows intimal cell migration. GSH enhancement and Nrf2 activation augment immunity and reduce atherosclerosis. (4) Foam cells and smooth muscle cells associated with atherosclerotic plaques enhance ROS formation, cytokine release and tissue factor (TF)-mediated fibrin deposition. Abbreviations: MAPK/ERK, mitogen-activated protein kinases/extracellular signal-regulated kinases; AT1R, angiotensin II type 1 receptor; PC, phosphorylcholine; LPC, lysophosphatidylcholine; MPO, myeloperoxidase; nnCRP, non-native CRP; TNF, tumor necrosis factor; IL, interleukin; ACE, angiotensin converting enzyme; MyD88/TRIF, myeloid differentiation primary response 88/TIR-domain-containing adapter-inducing interferon-β; PI3K/Akt, phosphatidylinositol-3-kinase/protein kinase B; MAPK, mitogen-activated protein kinase; AP-1, activator protein 1; CD31, cluster of differentiation 31; ICAM-1, intercellular adhesion molecule-1; Mac-1, macrophage-1 antigen; PSGL-1, P-selectin glycoprotein ligand-1; HLA-DR, human leukocyte antigen–DR isotype.
